Caption: Regulation of autophagy by ceramide. Ceramide (Cer) impinges both on the signaling pathway of autophagy and on the molecular machinery involved in the early steps of autophagosome formation such as the Beclin 1 complex. Ceramide regulates autophagy signaling by inhibiting Akt/PKB and the entry of nutrients. The low intracellular concentration of nutrients mimics decreases in the activity of the mTORC1 complex (not shown in the figure). Alternatively the low intracellular concentration of amino acids (AA) induced by ceramide may activate JNK1. Like starvation, ceramide favors the phosphorylation of Bcl-2 and its dissociation from Beclin 1 (Boxed P). Ceramide induces the expression of the BH3-only protein BNIP3, which competes with the BH3 domain of Beclin 1 to dissociate the Beclin 1:Bcl-2 complex (Boxed BH3). Finally, JNK1/2 activates the transcription factor c-Jun, leading to the upregulation of Beclin 1, and the stimulation of autophagy.
Paper: Ceramide-induced autophagy. Sophie Pattingre, et al. Autophagy. ;5(4):558-560. PMC3501009, F1
Pathway figure: Regulation of autophagy by ceramide
